Salsalate Action Pathway (SMP0000707, PW000684)

Organism: Homo sapiens
Category: Metabolite Pathway / Drug Action

Description
Salsalate (also named Salflex, Disalcid or Salsitab) is a nonsteroidal anti-inflammatory drug (NSAID). It can be used to treat pain, fever and inflammation. Salsalate can block prostaglandin synthesis by the action of inhibition of prostaglandin G/H synthase 1 and 2. Prostaglandin G/H synthase 1 and 2 catalyze the arachidonic acid to prostaglandin G2, and also catalyze prostaglandin G2 to prostaglandin H2 in the metabolism pathway. Decreased prostaglandin synthesis in many animal model's cell is caused by presence of salsalate.

Proteins
Cytochrome P450 4A11 (CYP4A11, Q02928); Aldo-keto reductase family 1 member C3 (AKR1C3, P42330); Leukotriene C4 synthase (LTC4S, Q16873); Glutathione peroxidase 1 (GPX1, P07203); Cytochrome P450 2U1 (CYP2U1, Q7Z449); Cytochrome P450 2E1 (CYP2E1, P05181); Cytochrome P450 2B6 (CYP2B6, P20813); Cytochrome P450 4F8 (CYP4F8, P98187); Cytochrome P450 2J2 (CYP2J2, P51589); Cytochrome P450 2C8 (CYP2C8, P10632); Prostaglandin-H2 D-isomerase (PTGDS, P41222); Thromboxane-A synthase (TBXAS1, P24557); Prostaglandin E synthase (PTGES, O14684); Carbonyl reductase [NADPH] 1 (CBR1, P16152); Cytosolic phospholipase A2 beta (PLA2G4B, P0C869); Prostacyclin synthase (PTGIS, Q16647); Bifunctional epoxide hydrolase 2 (EPHX2, P34913); Gamma-glutamyltranspeptidase 1 (GGT1, P19440); Leukotriene-B(4) omega-hydroxylase 2 (CYP4F3, Q08477); Leukotriene-B(4) omega-hydroxylase 1 (CYP4F2, P78329); Leukotriene A-4 hydrolase (LTA4H, P09960); Prostamide/prostaglandin F synthase (PRXL2B, Q8TBF2); Arachidonate 15-lipoxygenase (ALOX15, P16050); Arachidonate 12-lipoxygenase, 12S-type (ALOX12, P18054); Arachidonate 15-lipoxygenase B (ALOX15B, O15296); Prostaglandin G/H synthase 1 (PTGS1, P23219); Prostaglandin G/H synthase 2 (PTGS2, P35354); Arachidonate 5-lipoxygenase (ALOX5, P09917); Arachidonate 12-lipoxygenase, 12R-type (ALOX12B, O75342)

Metabolites
11,12,15-THETA; 11,12-DiHETrE; 11,12-Epoxyeicosatrienoic acid; 11,14,15-THETA; 11-Dehydro-thromboxane B2; 11-Epi-PGF2a; 11H-14,15-EETA; 12(R)-HETE; 12(R)-HPETE; 12(S)-HETE; 12(S)-HPETE; 12-KETE; 12-Keto-leukotriene B4; 14,15-DiHETrE; 14,15-Epoxy-5,8,11-eicosatrienoic acid; 15(S)-HETE; 15(S)-HPETE; 15-Deoxy-d-12,14-PGJ2; 15H-11,12-EETA; 16(R)-HETE; 19(S)-HETE; 2,3-Dinor-8iso prostaglandin F1α; 2,3-Dinor-8iso prostaglandin F2α; 20-Carboxy-leukotriene B4; 20-Hydroxy-leukotriene B4; 20-Hydroxyeicosatetraenoic acid; 5,6-DHET; 5,6-Epoxy-8,11,14-eicosatrienoic acid; 5,6-Epoxytetraene; 5-HETE; 5-HPETE; 5-KETE; 6-Keto-prostaglandin F1a; 6-Ketoprostaglandin E1; 8(S)-HPETE; 8,9-DiHETrE; 8,9-Epoxyeicosatrienoic acid; 8-HETE; 8-Isoprostane; Arachidonic acid; Glutathione; L-Glutamic acid; Leukotriene A4; Leukotriene B4; Leukotriene C4; Leukotriene D4; LysoPC(14:0/0:0); NADP; NADPH; Oxidized glutathione; Oxygen; PC(14:0/20:4(5Z,8Z,11Z,14Z)); Prostaglandin A2; Prostaglandin B2; Prostaglandin D2; Prostaglandin E2; Prostaglandin F2a; Prostaglandin G2; Prostaglandin H2; Prostaglandin I2; Prostaglandin J2; Prostaglandin-c2; Salsalate; Thromboxane A2; Thromboxane B2; Water; δ-12-Prostaglandin J2

Steps
1. PC(14:0/20:4(5Z,8Z,11Z,14Z)) + Water <=> LysoPC(14:0/0:0) + Arachidonic acid; catalysed by Cytosolic phospholipase A2 beta (PLA2G4B); EC 3.1.1.4; in Cytoplasm
2. Arachidonic acid + Oxygen + NADPH => Water + NADP + 20-Hydroxyeicosatetraenoic acid; catalysed by Leukotriene-B(4) omega-hydroxylase 2 (CYP4F3); in Endoplasmic Reticulum
3. Oxygen + Arachidonic acid => 12(S)-HPETE; catalysed by Arachidonate 12-lipoxygenase, 12S-type (ALOX12); in Cytoplasm
4. 12(S)-HPETE => 12(S)-HETE; spontaneous; in Endoplasmic Reticulum
5. 12(S)-HPETE => 12-KETE; spontaneous; in Endoplasmic Reticulum
6. Oxygen + Arachidonic acid => 15(S)-HPETE; catalysed by Arachidonate 15-lipoxygenase (ALOX15); in Cytoplasm
7. 15(S)-HPETE => 5,6-Epoxytetraene; spontaneous; in Endoplasmic Reticulum
8. 5,6-Epoxytetraene => Leukotriene A4; spontaneous; in Endoplasmic Reticulum
9. Water + Leukotriene A4 => Leukotriene B4; catalysed by Leukotriene A-4 hydrolase (LTA4H); EC 3.3.2.6; in Cytoplasm
10. Oxygen + NADPH + Leukotriene B4 => Water + 20-Hydroxy-leukotriene B4 + NADP; catalysed by Leukotriene-B(4) omega-hydroxylase 1 (CYP4F2); in Endoplasmic Reticulum Membrane
11. 20-Hydroxy-leukotriene B4 => 20-Carboxy-leukotriene B4; spontaneous; in Endoplasmic Reticulum
12. Leukotriene B4 => 12-Keto-leukotriene B4; spontaneous; in Endoplasmic Reticulum Membrane
13. Leukotriene A4 + Glutathione => Leukotriene C4; catalysed by Leukotriene C4 synthase (LTC4S); EC 4.4.1.20; in Endoplasmic Reticulum Membrane
14. Water + Leukotriene C4 => Leukotriene D4 + L-Glutamic acid; catalysed by Gamma-glutamyltranspeptidase 1 (GGT1); in Cytoplasm
15. 15(S)-HPETE + 2 Glutathione => Water + Oxidized glutathione + 15(S)-HETE; catalysed by Glutathione peroxidase 1 (GPX1); EC 1.11.1.9; in Cytoplasm
16. 15(S)-HPETE + Oxygen => Water + 15H-11,12-EETA; catalysed by Cytochrome P450 2C8 (CYP2C8); EC 1.14.14.1; in Endoplasmic Reticulum Membrane
17. Oxygen + 15H-11,12-EETA => Water + 11,12,15-THETA; catalysed by Cytochrome P450 2C8 (CYP2C8); EC 1.14.14.1; in Endoplasmic Reticulum Membrane
18. 15(S)-HPETE + Oxygen => Water + 11H-14,15-EETA; catalysed by Cytochrome P450 2C8 (CYP2C8); EC 1.14.14.1; in Endoplasmic Reticulum Membrane
19. Oxygen + 11H-14,15-EETA => Water + 11,14,15-THETA; catalysed by Cytochrome P450 2C8 (CYP2C8); EC 1.14.14.1; in Endoplasmic Reticulum Membrane
20. Oxygen + Arachidonic acid => 8(S)-HPETE; catalysed by Arachidonate 15-lipoxygenase B (ALOX15B); in Cytoplasm
21. 8(S)-HPETE => 8-HETE; spontaneous; in Endoplasmic Reticulum
22. Arachidonic acid + Oxygen => Water + 20-Hydroxyeicosatetraenoic acid; catalysed by Cytochrome P450 4F8 (CYP4F8) in Endoplasmic Reticulum, Cytochrome P450 2U1 (CYP2U1), Cytochrome P450 4A11 (CYP4A11); EC 1.14.15.3; in Endoplasmic Reticulum Membrane
23. Arachidonic acid => 8-Isoprostane; spontaneous; in Endoplasmic Reticulum
24. 8-Isoprostane => 2,3-Dinor-8iso prostaglandin F1α; spontaneous; in Endoplasmic Reticulum
25. 8-Isoprostane => 2,3-Dinor-8iso prostaglandin F2α; spontaneous; in Endoplasmic Reticulum
26. Oxygen + Arachidonic acid => Water + 5,6-Epoxy-8,11,14-eicosatrienoic acid; catalysed by Cytochrome P450 2B6 (CYP2B6); EC 1.14.13.-; in Endoplasmic Reticulum Membrane
27. Water + 5,6-Epoxy-8,11,14-eicosatrienoic acid => 5,6-DHET; catalysed by Epoxide hydratase 2 (EPHX2); in Cytoplasm
28. Oxygen + Arachidonic acid => Water + 8,9-Epoxyeicosatrienoic acid; catalysed by Cytochrome P450 2B6 (CYP2B6); EC 1.14.13.-; in Endoplasmic Reticulum Membrane
29. Water + 8,9-Epoxyeicosatrienoic acid => 8,9-DiHETrE; catalysed by Epoxide hydratase 2 (EPHX2); in Cytoplasm
30. Oxygen + Arachidonic acid => Water + 5-HPETE; catalysed by Arachidonate 5-lipoxygenase (ALOX5); EC 1.13.11.34; in Cytoplasm
31. 5-HPETE + 2 Glutathione => 5-HETE + Water + Oxidized glutathione; catalysed by Glutathione peroxidase 1 (GPX1); EC 1.11.1.9; in Cytoplasm
32. 5-HETE => 5-KETE; spontaneous; in Endoplasmic Reticulum
33. Oxygen + 5-HPETE => Water + Leukotriene A4; catalysed by Arachidonate 5-lipoxygenase (ALOX5); EC 1.13.11.34; in Cytoplasm
34. Oxygen + Arachidonic acid => 19(S)-HETE + Water; catalysed by Cytochrome P450 2U1 (CYP2U1), Cytochrome P450 2J2 (CYP2J2), Cytochrome P450 2E1 (CYP2E1); in Endoplasmic Reticulum Membrane
35. Oxygen + Arachidonic acid => 12(R)-HPETE; catalysed by Arachidonate 12-lipoxygenase, 12R-type (ALOX12B); EC 1.13.11.-; in Endoplasmic Reticulum Membrane
36. 12(R)-HPETE => 12(R)-HETE; spontaneous; in Endoplasmic Reticulum
37. Oxygen + Arachidonic acid => Water + 11,12-Epoxyeicosatrienoic acid; catalysed by Cytochrome P450 2B6 (CYP2B6); EC 1.14.13.-; in Endoplasmic Reticulum Membrane
38. 11,12-Epoxyeicosatrienoic acid + Water => 11,12-DiHETrE; catalysed by Epoxide hydratase 2 (EPHX2); in Cytoplasm
39. Oxygen + Arachidonic acid => Water + 16(R)-HETE; catalysed by Cytochrome P450 2C8 (CYP2C8); EC 1.14.14.1; in Endoplasmic Reticulum Membrane
40. Oxygen + Arachidonic acid => Water + 14,15-Epoxy-5,8,11-eicosatrienoic acid; catalysed by Cytochrome P450 2B6 (CYP2B6); EC 1.14.13.-; in Endoplasmic Reticulum Membrane
41. 14,15-Epoxy-5,8,11-eicosatrienoic acid + Water => 14,15-DiHETrE; catalysed by Epoxide hydratase 2 (EPHX2); in Cytoplasm
42. 2 Oxygen + Arachidonic acid => Prostaglandin G2; catalysed by Prostaglandin G/H synthase 2 (PTGS2), Prostaglandin G/H synthase 1 (PTGS1); EC 1.14.99.1; in Endoplasmic Reticulum Membrane
43. Prostaglandin G2 => Water + Prostaglandin H2; catalysed by Prostaglandin G/H synthase 2 (PTGS2), Prostaglandin G/H synthase 1 (PTGS1); EC 1.14.99.1; in Endoplasmic Reticulum Membrane
44. Prostaglandin H2 => Thromboxane A2; catalysed by Thromboxane-A synthase (TBXAS1); EC 5.3.99.5; in Endoplasmic Reticulum Membrane
45. Thromboxane A2 => Thromboxane B2; spontaneous; in Endoplasmic Reticulum
46. Thromboxane B2 => 11-Dehydro-thromboxane B2; spontaneous; in Endoplasmic Reticulum
47. Prostaglandin H2 => Prostaglandin I2; catalysed by Prostacyclin synthase (PTGIS); EC 5.3.99.4; in Endoplasmic Reticulum Membrane
48. Prostaglandin I2 => 6-Keto-prostaglandin F1a; spontaneous; in Endoplasmic Reticulum
49. 6-Keto-prostaglandin F1a => 6-Ketoprostaglandin E1; spontaneous; in Endoplasmic Reticulum
50. Prostaglandin H2 => Prostaglandin E2; catalysed by Prostaglandin E synthase (PTGES); EC 5.3.99.3; in Endoplasmic Reticulum Membrane
51. Prostaglandin E2 + NADPH => Prostaglandin F2a + NADP; catalysed by Carbonyl reductase [NADPH] 1 (CBR1); in Cytoplasm
52. Prostaglandin E2 => Prostaglandin A2; spontaneous; in Endoplasmic Reticulum
53. Prostaglandin A2 => Prostaglandin-c2; spontaneous; in Endoplasmic Reticulum
54. Prostaglandin-c2 => Prostaglandin B2; spontaneous; in Endoplasmic Reticulum
55. Prostaglandin H2 => Prostaglandin D2; catalysed by Prostaglandin-H2 D-isomerase (PTGDS); EC 5.3.99.2; in Cytoplasm
56. Prostaglandin D2 => Prostaglandin J2; spontaneous; in Endoplasmic Reticulum
57. Prostaglandin J2 => δ-12-Prostaglandin J2; spontaneous; in Endoplasmic Reticulum
58. δ-12-Prostaglandin J2 => 15-Deoxy-d-12,14-PGJ2; spontaneous; in Endoplasmic Reticulum
59. Prostaglandin D2 + NADPH => 11-Epi-PGF2a + NADP; catalysed by Aldo-keto reductase family 1 member C3 (AKR1C3); in Cytoplasm
60. Prostaglandin H2 => Prostaglandin F2a; catalysed by Prostamide/prostaglandin F synthase (PRXL2B); EC 1.11.1.20; in Cytoplasm

Regulation
Inhibition (-): Prostaglandin G/H synthase 2 (PTGS2) [Endoplasmic Reticulum]; Salsalate [Cytosol]; Salsalate inhibition of Prostaglandin G/H synthase 2
Inhibition (-): Salsalate [Cytosol]; Salsalate inhibition of Prostaglandin G/H synthase 1; Prostaglandin G/H synthase 1 (PTGS1) [Endoplasmic Reticulum]

Linked pathways
Salsalate inhibition of Prostaglandin G/H synthase 2; Salsalate inhibition of Prostaglandin G/H synthase 1

References
PMID 2227277, PMID 2512924, PMID 1907252, PMID 1734857, PMID 8181472, PMID 8473346, PMID 1380156, PMID 10492403, PMID 10860554, PMID 10833273, PMID 3654641, PMID 2821541, PMID 7628486, PMID 8052639, PMID 7937884, PMID 8626689, PMID 2904146, PMID 2907498, PMID 2563599, PMID 10220143, PMID 12496980, PMID 3658677, PMID 8185632, PMID 11281454